Lipid IV(A) biosynthesis in Xylella fastidiosa (strain M12)

Class: Glycolipid biosynthesis

Sub-pathway: lipid IV(A) from (3R)-3-hydroxytetradecanoyl-[acyl-carrier-protein] and UDP-N-acetyl-alpha-D-glucosamine
Step 4 of 6: UDP-2,3-diacylglucosamine hydrolase, gene lpxH (Xfasm12_2158), UniProt B0U5J4, EC 3.6.1.54
  UDP-2-N,3-O-bis[(3R)-3-hydroxytetradecanoyl]-alpha-D-glucosamine + H2O = 2-N,3-O-bis[(3R)-3-hydroxytetradecanoyl]-alpha-D-glucosaminyl 1-phosphate + UMP + 2 H(+) [RHEA:25213]
  Cofactors: Mn(2+)
  Location: Cell inner membrane; Peripheral membrane protein; Cytoplasmic side
  Evidence for the pathway: by sequence model
Step 6 of 6: Tetraacyldisaccharide 4'-kinase, gene lpxK (Xfasm12_0390), UniProt B0U4R4, EC 2.7.1.130
  a lipid A disaccharide + ATP = a lipid IVA + ADP + H(+) [RHEA:67840]
  Evidence for the pathway: by sequence model
